Reaction: 4alpha,14alpha-dimethyl-5alpha-cholesta-8,24-dien-3beta-ol (MNXM10242) + 3 a reduced flavin (MNXM728238) + 3 O2 (MNXM735438) = 4alpha-methyl-5alpha-cholesta-8,14,24-trien-3beta-ol (MNXM10265) + formate (MNXM39) + 3 an oxidized flavin (MNXM729100) + 4 H2O (WATER)
Not balanced or not checked.
Compounds:
- 4alpha,14alpha-dimethyl-5alpha-cholesta-8,24-dien-3beta-ol (MNXM10242; metacycM:CPD-12852), C29H48O, charge 0, SMILES CC(C)=CCC[C@@H](C)[C@H]1CC[C@@]2(C)C3=C(CC[C@]12C)[C@@]1(C)CC[C@H](O)[C@@H](C)[C@@H]1CC3
- a reduced flavin (MNXM728238; chebi:62787), C12H11N4O2*, charge 0, SMILES [*]N1C2=CC(C)=C(C)C=C2NC2=C1NC(=O)NC2=O
- O2 (MNXM735438; chebi:15379), O2, charge 0, SMILES O=O
- 4alpha-methyl-5alpha-cholesta-8,14,24-trien-3beta-ol (MNXM10265; metacycM:CPD-12853), C28H44O, charge 0, SMILES CC(C)=CCC[C@@H](C)[C@H]1CC=C2C3=C(CC[C@@]21C)[C@@]1(C)CC[C@H](O)[C@@H](C)[C@@H]1CC3
- formate (MNXM39; chebi:15740), CHO2, charge -1, SMILES [H]C(=O)[O-]
- an oxidized flavin (MNXM729100; chebi:60531), C12H8N4O2*, charge -1, SMILES [*]N1C2=CC(C)=C(C)C=C2N=C2C(=O)[N-]C(=O)N=C21
- H2O (WATER; mnx:WATER), H2O, charge 0, SMILES [H]O[H]

The same reaction in each source database:
- MetaCyc: 4alpha,14alpha-dimethyl-5alpha-cholesta-8,24-dien-3beta-ol + 3 dioxygen + 3 a reduced [NADPH-hemoprotein reductase] => 4alpha-methyl-5alpha-cholesta-8,14,24-trien-3beta-ol + formate + 4 H2O + 3 an oxidized [NADPH-hemoprotein reductase] + H+

Names: sterol,NADPH:oxygen oxidoreductase (14-methyl cleaving); sterol 14alpha-demethylase
EC numbers: 1.14.14.154 (sterol 14alpha-demethylase)
Source identifiers: MetaCyc RXN-11881
MetaNetX MNXR117209
